AMPK complex, alpha2-beta2-gamma1 variant
Organism: Mus musculus
Complex Portal accession: CPX-5851
Also called: AMPK complex; AMP-activated protein kinase complex
Assembly: Heterotrimer

Energy sensor serine/threonine kinase that plays a key role in regulating cellular energy metabolism. Energy stress manifests as a drop in the ratio of adenosine triphosphate (ATP) to AMP/ADP, which activates AMPK's kinase activity, allowing it to upregulate ATP-generating catabolic pathways and to reduce energy-consuming catabolic pathways and cellular programs: inhibits protein, carbohydrate and lipid biosynthesis, as well as cell growth and proliferation. AMPK acts via direct phosphorylation of metabolic enzymes, and by longer-term effects via phosphorylation of transcription regulators. Only three AMPK complexes are present in skeletal muscle: alpha2-beta2-gamma3 (CPX-5854) which is activated during exercises; and alpha1-beta2-gamma1(CPX-5853) and alpha2-beta2-gamma1 (CPX-5851) predominant in resting conditions.

Properties: Heterotrimer consisting of a catalytic alpha-subunit (Prkaa1 or Prkaa2), a scaffolding beta-subunit (Prkab1 or Prkab2) and a regulatory gamma-subunit (Prkag1, Prkag2 or Prkag3) subunits. The beta scaffolding subunit mediates AMPK assembly by bridging alpha and gamma subunits. Alterations in AMP/ATP ratio are sensed by the gamma subunit through four cystathionine beta-synthase (CBS) motifs forming three AMP binding sites, two of which are exchangeable with ATP. The alpha catalytic subunit contains an N-terminal Ser/Thr kinase domain (KD), a putative autoinhibitory domain (AID) and a C-terminal region required for beta subunit binding. AMPK is activated (approximately 1000-fold) via phosphorylation of a conserved threonine in the activation loop of the KD by upstream protein kinases. Binding of AMP to the non-catalytic gamma subunit results in allosteric activation, inducing phosphorylation on Thr-172 of the alpha subunit.

Gene Ontology: AMP-activated protein kinase activity (GO:0004679); cellular response to nutrient levels (GO:0031669); ATP binding (GO:0005524); nucleotide-activated protein kinase complex (GO:0031588); AMP binding (GO:0016208); [hydroxymethylglutaryl-CoA reductase (NADPH)] kinase activity (GO:0047322)

Components:
Prkag1 (5'-AMP-activated protein kinase subunit gamma-1, UniProt O54950), 1 copy
Prkab2 (5'-AMP-activated protein kinase subunit beta-2, UniProt Q6PAM0), 1 copy
Prkaa2 (5'-AMP-activated protein kinase catalytic subunit alpha-2, UniProt Q8BRK8), 1 copy

EC: 2.7.11.1, 2.7.11.27, 2.7.11.31
Rhea reactions: RHEA:17989, RHEA:20333, RHEA:23172, RHEA:46608
Evidence: biological system reconstruction evidence based on orthology evidence used in manual assertion (ECO:0005544)
References: PMID 17038425, PMID 29657085, PMID 30423971